N-[(S)-lactoyl]-L-phenylalanine(in) + ATP + H2O = N-[(S)-lactoyl]-L-phenylalanine(out) + ADP + phosphate + H(+)
Rhea reaction RHEA:66720

Left side:
- N-[(S)-lactoyl]-L-phenylalanine [N-[(S)-lactoyl]-L-phenylalaninate] (inside): CHEBI:167456; formula C12H14NO4, charge -1; SMILES C[C@H](O)C(=O)N[C@@H](Cc1ccccc1)C(=O)[O-]
- ATP [ATP(4−)]: CHEBI:30616; formula C10H12N5O13P3, charge -4; SMILES Nc1ncnc2c1ncn2[C@@H]1O[C@H](COP(=O)([O-])OP(=O)([O-])OP(=O)([O-])[O-])[C@@H](O)[C@H]1O
- H2O [water]: CHEBI:15377; formula H2O, charge 0; SMILES O
Right side:
- N-[(S)-lactoyl]-L-phenylalanine [N-[(S)-lactoyl]-L-phenylalaninate] (outside): CHEBI:167456; formula C12H14NO4, charge -1; SMILES C[C@H](O)C(=O)N[C@@H](Cc1ccccc1)C(=O)[O-]
- ADP [ADP(3−)]: CHEBI:456216; formula C10H12N5O10P2, charge -3; SMILES Nc1ncnc2c1ncn2[C@@H]1O[C@H](COP(=O)([O-])OP(=O)([O-])[O-])[C@@H](O)[C@H]1O
- phosphate [hydrogenphosphate]: CHEBI:43474; formula HO4P, charge -2; SMILES O=P([O-])([O-])O
- H(+) [hydron]: CHEBI:15378; formula H, charge 1; SMILES [H+]
Reaction SMILES (left to right): C[C@H](O)C(=O)N[C@@H](CC1=CC=CC=C1)C(=O)[O-].NC1=NC=NC2=C1N=CN2[C@@H]1O[C@H](COP(=O)([O-])OP(=O)([O-])OP(=O)([O-])[O-])[C@@H](O)[C@H]1O.[H]O[H]>>C[C@H](O)C(=O)N[C@@H](CC1=CC=CC=C1)C(=O)[O-].NC1=NC=NC2=C1N=CN2[C@@H]1O[C@H](COP(=O)([O-])OP(=O)([O-])[O-])[C@@H](O)[C@H]1O.O=P([O-])([O-])O.[H+]
Status: approved, transport across a membrane, chemically balanced.

Enzymes curated in Swiss-Prot (3 proteins, 3 organisms):
- Homo sapiens (Human): ABCC5, ATP-binding cassette sub-family C member 5 (O15440; physiological direction left-to-right; experimental; PMID:25964343)
- Mus musculus (Mouse): Abcc5, ATP-binding cassette sub-family C member 5 (Q9R1X5; by similarity)
- Rattus norvegicus (Rat): Abcc5, ATP-binding cassette sub-family C member 5 (Q9QYM0; physiological direction left-to-right; by similarity)

Literature: PMID:25964343
